CHP1P2 (Homo sapiens): relations recorded in Comparative Toxicogenomics Database

CHP1P2 is affected by aristolochic acid A [PMID 33212167]; sodium arsenite [PMID 34032870].